EC 2.3.2.23: E2 ubiquitin-conjugating enzyme (BRENDA) (part 1 of 5)
Reaction: S-ubiquitinyl-[E1 ubiquitin-activating enzyme]-L-cysteine + [E2 ubiquitin-conjugating enzyme]-L-cysteine = [E1 ubiquitin-activating enzyme]-L-cysteine + S-ubiquitinyl-[E2 ubiquitin-conjugating enzyme]-L-cysteine
Class: Transferases > Acyltransferases > Aminoacyltransferases
Synonyms: alpha spectrin, ARIH1, At1g78870, At2g02760, Ci0100152677, E2 enzyme, E2 ubiquitin conjugating enzyme, E2 ubiquitin-conjugating enzyme, E2-ubiquitin conjugating enzyme, NCUBE1, NEDD8-activating enzyme E1 catalytic subunit, Pex4, Rad6p, SCEI, SUMO E2 conjugating enzyme, SUMO-1-conjugating enzyme Ubc9, SUMO-conjugating enzyme UBC9, UBA2, Uba3, UBA6-specific E2 enzyme 1, Ubc-18, Ubc1, Ubc11, Ubc13, Ubc2, Ubc35, Ubc4, Ubc5a, UBC7, Ubc9, UbcA1, UbcH5A, UbcH5B, UbcH7, UbcM2, Ube2, UBE2D, ube2d1b, Ube2I, Ube2J1, UBE2L3, UBE2N, Ube2r, UBE2R1, UBE2T, UBE2W, ubiquitin-conjugating enzyme (E2), ubiquitin-conjugating enzyme E2, ubiquitin-conjugating enzyme E2 G1, ubiquitin-conjugating enzyme E2 Z, ubiquitin-conjugating enzyme E2-20 kDa, USE1
MetaCyc pathways: protein ubiquitination

Protein in Homo sapiens: studied in [Tokgoez 2006, Zheng 2010, Plafker 2010, David 2010, Scaglione 2013, Zulkifle 2013, Yokota 2007, Fiesel 2014, Wang 2015b, Goodman 2015, Jin 2024]; UBE2D2 (P62837) [Pelzer 2007, McAlpine 2024]; 35 active E2 enzymes have been identified [van Wijk 2010]; UBA1 (P22314), UBA3 (Q8TBC4) (UBA3 (Q8TBC4): isoform Uba3) [Tokgoez 2012]; UBE2D2 (P62837) (isoform Ubc4) [Wee 2000]; UBE2I (P63279) [Tatham 2003, Hewitt 2016]; UBE2E3 (Q969T4) [Nguyen 2014]; UBE2Z (Q9H832) [Aichem 2014, Schelpe 2016]; UBE2D1 (P51668) [Park 2009, Lei 2018]; UBE2G1 (P62253) [Wang 2015a]; UBE2G2 (P60604) [Chakrabarti 2017]; UBE2G2 (P60604), UBE2J2 (Q8N2K1), UBE2J1 (Q9Y385) [Tan 2019]; UBE2A (P49459), UBE2B (P63146) [Wang 2016]; UBE2L3 (P68036), UBE2T (Q9NPD8) [Alpi 2016]; UBE2B (P63146) [Hsu 2018]; UBE2QL1 (A1L167), UBE2C (O00762), UBE2L6 (O14933), CDC34 (P49427), UBE2A (P49459), UBE2D1 (P51668), UBE2E1 (P51965), UBE2G2 (P60604), UBE2D3 (P61077), UBE2K (P61086), UBE2N (P61088), UBE2G1 (P62253), UBE2H (P62256), UBE2D2 (P62837), UBE2B (P63146), UBE2L3 (P68036), UBE2V1 (Q13404), UBE2V2 (Q15819), UBE2S (Q16763), UBE2NL (Q5JXB2), UBE2U (Q5VVX9), UBE2R2 (Q712K3), UBE2Q1 (Q7Z7E8), UBE2J2 (Q8N2K1), UBE2Q2 (Q8WVN8), UBE2E3 (Q969T4), UBE2E2 (Q96LR5), UBE2Z (Q9H832), UBE2T (Q9NPD8), UBE2J1 (Q9Y385) [Stewart 2016]; UBE2QL1 (A1L167) [Mizushima 2019]; UBE2G2 (P60604), UBE2D3 (P61077), UBE2J2 (Q8N2K1) [van de Weijer 2017]; UBE2T (Q9NPD8) [Morreale 2017, Yu 2016, Zheng 2020, Loh 2024]; CDC34 (P49427), UBE2R2 (Q712K3) [Hill 2016]; UBE2K (P61086) [Rout 2018, Middleton 2021]; UBE2L3 (P68036) [Wang 2024]; UBE2D1 (P51668) (cf. EC 2.3.2.24) [Kanack 2020, Critchley 2023]; UBE2C (O00762) [Xiang 2022]; UBE2S (Q16763) [Xu 2025, Wang 2021]; UBE2D3 (P61077) (cf. EC 2.3.2.24) [Qi 2022]; UBE2W (Q96B02) [Kiss 2023]; UBE2J1 (Q9Y385) [Rodriguez Tirado 2024]
Reaction and mechanism in Homo sapiens: S-ubiquitinyl-[E1 ubiquitin-activating enzyme]-L-cysteine + [E2 ubiquitin-conjugating enzyme]-L-cysteine = [E1 ubiquitin-activating enzyme]-L-cysteine + S-ubiquitinyl-[E2 ubiquitin-conjugating enzyme]-L-cysteine (E2 enzymes autoubiquitinate both their active sites cysteine, described for this enzyme and lysine residues) [David 2010]
Natural substrates and products in Homo sapiens: S-ubiquitinyl-[E1 ubiquitin-activating enzyme]-L-cysteine + [E2 ubiquitin-conjugating enzyme]-L-cysteine -> [E1 ubiquitin-activating enzyme]-L-cysteine + S-ubiquitinyl-[E2 ubiquitin-conjugating enzyme]-L-cysteine (the enzyme ubiquitinates the N terminus of substrates) [Scaglione 2013]; S-ubiquitinyl-[E1 ubiquitin-activating enzyme]-L-cysteine + [E2 ubiquitin-conjugating enzyme]-L-cysteine -> [E1 ubiquitin-activating enzyme]-L-cysteine + S-ubiquitinyl-[E2 ubiquitin-conjugating enzyme]-L-cysteine [Fiesel 2014, Hewitt 2016, Tan 2019, Wang 2016, Alpi 2016, Hsu 2018, Stewart 2016, Schelpe 2016, Lei 2018, van de Weijer 2017, Morreale 2017, Hill 2016, Rout 2018, Yu 2016]; S-ubiquitinyl-[E1 ubiquitin-activating enzyme]-L-cysteine + [E2 ubiquitin-conjugating enzyme]-L-cysteine -> [E1 ubiquitin-activating enzyme]-L-cysteine + S-ubiquitinyl-[E2 ubiquitin-conjugating enzyme]-L-cysteine (erythrocyte spectrin has a chimeric E2/E3 ubiquitin-conjugating/ligating activity, which is capable of ubiquitinating itself) [Goodman 2015]; S-ubiquitinyl-[E1 ubiquitin-activating enzyme]-L-cysteine + [E2 ubiquitin-conjugating enzyme]-L-cysteine -> [E1 ubiquitin-activating enzyme]-L-cysteine + S-ubiquitinyl-[E2 ubiquitin-conjugating enzyme]-L-cysteine (K48- and K63-linked ubiquitination) [Mizushima 2019]
Substrates and products in Homo sapiens: kinetics for Uba1a-catalyzed transthiolation of Ubc2b are used as a reporter assay for determining the Km and kcat values for the three cosubstrates of the ubiquitin-activating enzyme. The E2 transthiolation assays are more sensitive to the potential presence of trace catalytically active fragments than the single turnover end point assays used for quantitating ternary complex stoichiometry [Tokgoez 2006]; [ubiquitin-activating protein Uba1a]-S-ubiquitinyl-L-cysteine + [ubiquitin-carrier-protein Ubc2b]-L-cysteine -> [ubiquitin-activating protein Uba1a]-L-cysteine + [ubiquitin-carrier-protein Ubc2b]-S-ubiquitinyl-L-cysteine [Tokgoez 2006]; [ubiquitin-activating protein Uba6]-S-ubiquitinyl-L-cysteine + [ubiquitin carrier protein UbcH5B]-L-cysteine -> [ubiquitin-activating protein Uba]-L-cysteine + [ubiquitin carrier protein UbcH5B]-S-ubiquitinyl-L-cysteine (product: recombinant E1 enzyme Uba6 can activate ubiquitin and transfer it onto the ubiquitin-conjugating enzyme UbcH5B. Ubiquitin activated by Uba6 can be used for ubiquitylation of p53 and supports the autoubiquitylation of the E3 ubiquitin ligases HectH9 and E6-AP) [Pelzer 2007]; [ubiquitin-activating protein UBE1]-S-ubiquitinyl-L-cysteine + [ubiquitin carrier protein E2]-L-cysteine -> [ubiquitin-activating protein UBE1]-L-cysteine + [ubiquitin carrier protein E2]-S-ubiquitinyl-L-cysteine (purified E1 enzyme UBE1 can activate and conjugate ubiquitin to ubiquitin-conjugating enzyme E2s. Transfer is restricted to distinct E2 isoforms UB2R2, UBE2W and UBE2NL) [Zheng 2010]; [ubiquitin-activating protein UBE1]-S-ubiquitinyl-L-cysteine + [ubiquitin carrier protein UB2R2]-L-cysteine -> [ubiquitin-activating protein UBE1]-L-cysteine + [ubiquitin carrier protein UB2R2]-S-ubiquitinyl-L-cysteine (purified E1 enzyme UBE1 can activate and conjugate ubiquitin to ubiquitin-conjugating enzyme E2s. Transfer is restricted to distinct E2 isoforms UB2R2, UBE2W and UBE2NL) [Zheng 2010]; [ubiquitin-activating protein UBE1]-S-ubiquitinyl-L-cysteine + [ubiquitin carrier protein UBE2NL]-L-cysteine -> [ubiquitin-activating protein UBE1]-L-cysteine + [ubiquitin carrier protein UBE2NL]-S-ubiquitinyl-L-cysteine (purified E1 enzyme UBE1 can activate and conjugate ubiquitin to ubiquitin-conjugating enzyme E2s. Transfer is restricted to distinct E2 isoforms UB2R2, UBE2W and UBE2NL) [Zheng 2010]; [ubiquitin-activating protein UBE1]-S-ubiquitinyl-L-cysteine + [ubiquitin carrier protein UBE2W]-L-cysteine -> [ubiquitin-activating protein UBE1]-L-cysteine + [ubiquitin carrier protein UBE2W]-S-ubiquitinyl-L-cysteine (purified E1 enzyme UBE1 can activate and conjugate ubiquitin to ubiquitin-conjugating enzyme E2s. Transfer is restricted to distinct E2 isoforms UB2R2, UBE2W and UBE2NL) [Zheng 2010]
Substrates and products in Homo sapiens: polyubiquitin chain formation catalyzed by E2 enzymes, in the absence of an E3 protein and a target protein substrate; product: a thiol ester-linked ubiquitin to the E2 active site is an intermediate in any polyubiquination reactions [David 2010]; the enzyme is nonreactive with free lysine [Scaglione 2013]; functional survey of 11 representative human E2 paralogs reveals similar Km values for binding to human Uba1 ternary complex with an average Km of 121 nM and kcat for ubiquitin transfer of 4.0 per s, suggesting that they possess a conserved binding site and transition state geometry and that they compete for charging through differences in intracellular concentration. This binding motif is localized to three basic residues within Helix 1 of the E2 core domain [Tokgoez 2012]; [ubiquitin-activating protein Uba1]-S-ubiquitinyl-L-cysteine + [ubiquitin-carrier-protein Ubc2b]-L-cysteine -> [ubiquitin-activating protein Uba1]-L-cysteine + [ubiquitin-carrier-protein Ubc2b]-S-ubiquitinyl-L-cysteine [Tokgoez 2012]; [ubiquitin-activating protein Uba3]-S-ubiquitinyl-L-cysteine + [ubiquitin-carrier-protein Ubc12]-L-cysteine -> [ubiquitin-activating protein Uba3]-L-cysteine + [ubiquitin-carrier-protein Ubc12]-S-ubiquitinyl-L-cysteine [Tokgoez 2012]; [ubiquitin-activating protein E1]-S-ubiquitinyl-L-cysteine + [ubiquitin carrier protein Ubc4]-L-cysteine -> [ubiquitin-activating protein E1]-L-cysteine + [ubiquitin carrier protein Ubc4]-S-ubiquitinyl-L-cysteine (binding of Ubc4 to the E1ubiquitin covalent intermediate leads to productive catalysis of ubiquitin transfer to Ubc4 in the form of a thioester linkage. No significant ubiquitination of Ubc4 through formation of lysyl isopeptide bonds is observed) [Wee 2000]; S-SUMOyl-[E1 SUMO-activating enzyme]-L-cysteine + [Ubc9]-L-cysteine -> [E1 SUMO-activating enzyme]-L-cysteine + S-SUMOyl-[Ubc9]-L-cysteine (product: isoform Ubc9 is involved as E2 enzyme both in the ubiquitin and the ubiquitin-like SUMO pathway. Ubiquitin-like proteins SUMO-1, -2, and -3 interact with the same N-terminal region of the E2 conjugating enzyme Ubc9 with similar affinities) [Tatham 2003]; during transfer of ubiquitin to the final substrate or E3 ligase, reaction of EC 2.3.2.27, enzyme is restricted to monoubiquitinylation. UbcM2 shows enhanced polyubiquitin synthesizing activity in reaction mixtures containing ubiquitin mutant K48R. In contrast, reaction mixtures containing ubiquitin mutant K6R show a mild suppression of UbcM2 activity [Nguyen 2014]
Substrates and products in Homo sapiens: S-ubiquitinyl-[Uba1]-L-cysteine + [Ubc5a]-L-cysteine -> [Uba1]-L-cysteine + S-ubiquitinyl-[Ubc5a]-L-cysteine (product: the E1 enzyme Uba1, the E2 enzyme UbcH5a, and the E3 enzyme TRIP12 are responsible for ubiquitylation of ubiquitin mutant G76V) [Park 2009]; human liver endoplasmic reticulum-anchored cytochrome P450 enzyme CYP3A4 is degraded via ubiquitylation by E2 ubiquitin-conjugating enzyme UBC7/E3 ubiquitin-ligase gp78, reaction of EC 2.3.2.27. CYP3A4 Asp/Glu/Ser(P)/Thr(P) surface clusters are important for its intermolecular electrostatic interactions with each of these E2-E3 subcomponents. By imparting additional negative charge to these Asp/Glu clusters, such Ser/Thr phosphorylation would generate P450 phosphodegrons for molecular recognition by the E2-E3 complexes, thereby controlling the timing of CYP3A4 ubiquitination and endoplasmic reticulum-associated degradation [Wang 2015a]; enzyme UBE2V1 and homologues are catalytically inactive E2-like proteins interacting with Ube2N for K63 chain formation. The enzyme interacts with ubiquitin, and with E3 ligases of types RING, and HECT (in combination with Ube2N). Whereas K63-specific Ube2N uses a tightly bound E2-like subunit (either Ube2V1 or Ube2V2) to position the K63 side chain of the incoming (acceptor) Ub [Stewart 2016]; the enzyme interacts with E3 ligase of type RING [Stewart 2016]; the enzyme interacts with E3 ligases of types HECT, and RBR, but not with E3 RING, and not with ubiquitin. UBE2L3 is a cysteine-only reactive E2 [Stewart 2016]; the enzyme interacts with E3 ligases of types HECT, RBR, and RING, but not with ubiquitin. UBE2N builds K63 Ub-chains, inetracts with UBE2V1 and UBE2V2 for K63 chain formation. K63-specific Ube2N uses a tightly bound E2-like subunit (either Ube2V1 or Ube2V2) to position the K63 side chain of the incoming (acceptor) Ub. A substrate that is modified by Ube2W (EC 2.3.2.25) can serve as the template for chain building by Ube2N and Ube2K. K63-linked polyUb is built directly onto the active site cysteine of Ube2N [Stewart 2016]; the enzyme interacts with E3 ligases of types RING and HECT [Stewart 2016]; the enzyme interacts with E3 ligases of types RING and HECT. UBE2G1 is a K48 chain-building enzyme even in the absence of an E3 [Stewart 2016]; the enzyme interacts with E3 ligases of types RING, and RBR. Ube2L6 is a bispecific E2 active with ISG15 and ubiquitin (Ub) [Stewart 2016]; the enzyme interacts with E3 ligases of types RING, HECT, and RBR [Stewart 2016]
Substrates and products in Homo sapiens: the enzyme interacts with E3 ligases of types RING, HECT, and RBR, but not with ubiquitin [Stewart 2016]; the enzyme interacts with E3 ligases of types RING, HECT, and RBR, but not with ubiquitin. Ube2E1 provides an example of E2 regulation by autoubiquitylation. Modification occurs on a lysine near the active site and on lysines in the unstructured N-terminal extension of Ube2E1 [Stewart 2016]; the enzyme interacts with E3 ligases of types RING, HECT, and RBR. It is K48 chain-building enzyme even in the absence of an E3. Ube2K has a unique region near its active site that interacts with a tyrosine near K48 in the acceptor Ub to provide K48-linkage specificity [Stewart 2016]; the enzyme interacts with E3 ligases of types RING, HECT, and RBR. Its shows hydroxyl specificity (serine/threonine) [Stewart 2016]; the enzyme interacts with E3 ligases of types RING, HECT, and RBR. Ube2R1 is a K48 Ub chain-building enzyme. Ube2R1 is the cognate E2 of SCF E3 ligases. K48-specific Ube2R2 has a short about 12 amino acid insertion proximal to the E2 active site that determines specificity. The highly specific chain builders such as Ube2N, Ube2S, and Ube2R1 can only transfer their conjugated Ub to another Ub molecule [Stewart 2016]; the enzyme interacts with E3 ligases of types RING, HECT, and RBR. Ube2R2 is a K48 Ub chain-building enzyme. Ube2R1 is the cognate E2 of SCF E3 ligases. K48-specific Ube2R1 has a short about 12 amino acid insertion proximal to the E2 active site that determines specificity [Stewart 2016]; the enzyme interacts with E3 ligases of types RING, HECT, and RBR. Ube2S is a K11 Ub chain-building enzyme. highly specific chain builders such as Ube2N, Ube2S, and Ube2R1 can only transfer their conjugated Ub to another Ub molecule [Stewart 2016]; the enzyme interacts with E3 ligases of types RING, HECT, and RBR. Ube2T monoubiquitylates its substrate FANCD2 on a specific lysine with its RING E3 FANCL in the Fanconi Anemia DNA repair pathway [Stewart 2016]; the enzyme interacts with the C-terminal extension. Ube2Z is a bispecific E2 active with FAT10 (ubiquitin D) and ubiquitin (Ub) [Stewart 2016]; the enzyme interacts with ubiquitin and E3 ligases, of types RING, HECT, RBR. The preference of Ube2E3 to generate monoubiquitylated products arises from specific interactions involving K48 on Ub and backside residues of the E2 [Stewart 2016]; the enzyme interacts with ubiquitin, and E3 ligases of types RING, HECT, and RBR [Stewart 2016]
Substrates and products in Homo sapiens: the enzyme interacts with ubiquitin, and E3 ligases of types RING, HECT, and RBR. Backside binding by Ub increases the intrinsic lysine reactivity of Ube2D2-Ub, indicating an allosteric effect [Stewart 2016]; the enzyme interacts with ubiquitin, and E3 ligases of types RING, HECT, and RBR. Neither HECTs nor RBRs enhance the intrinsic lysine reactivity of Ube2D3. In the open conformation, Ube2D3-Ub is highly reactive towards free cysteine, but shows greatly reduced reactivity towards free lysine when compared with free Ube2D3-Ub [Stewart 2016]; the enzyme interacts with ubiquitin, E3 ligases of types RING, HECT, and RBR, with Cue1, and with itself. UBE2G2 is a K48 chain-building enzyme dependent on E3. Chain building directly on E2 active sites has been reported in limited cases (e.g. Ube2G2, and Ube2D in collaboration with the bacterial effector SspH2) [Stewart 2016]; S-ubiquitinyl-[E1 ubiquitin-activating enzyme]-L-cysteine + [E2 ubiquitin-conjugating enzyme]-L-cysteine -> [E1 ubiquitin-activating enzyme]-L-cysteine + S-ubiquitinyl-[E2 ubiquitin-conjugating enzyme]-L-cysteine (backside interaction was of Ub non-covalently bound to Ube2D3 via the hydrophobic patch centered on I44, a Ub surface used in many different protein-protein interactions. Although weak in affinity, the interaction promotes an increase in processivity of polyUb chain building by Ube2D3) [Stewart 2016]; S-ubiquitinyl-[E1 ubiquitin-activating enzyme]-L-cysteine + [E2 ubiquitin-conjugating enzyme]-L-cysteine -> [E1 ubiquitin-activating enzyme]-L-cysteine + S-ubiquitinyl-[E2 ubiquitin-conjugating enzyme]-L-cysteine (ubiquitin K48- and K63-linked ubiquitination) [Mizushima 2019]; S-ubiquitinyl-[E1 ubiquitin-activating enzyme]-L-cysteine + [E2 ubiquitin-conjugating enzyme]-L-cysteine -> [E1 ubiquitin-activating enzyme]-L-cysteine + S-ubiquitinyl-[E2 ubiquitin-conjugating enzyme]-L-cysteine (E2 loading reaction assay using ubiquitin D, i.e. FAT10, UniProt ID O15205. UBE2Z is specific for E1-like ubiquitin-activating enzyme UBA6. UBE2Z N-terminal extension and loop LB are essential for selectivity toward UBA6. UBA6 charges UBE2Z with FAT10 less efficiently than with ubiquitin. The C-terminal CYCI peptide in rFAT10 limits transfer Rates onto UBE2Z) [Schelpe 2016]; diubiquitin synthesis by enzyme UBE2R2 with 32P-labeled K48R donor ubiquitin and acceptor ubiquitin, which contains an additional Asp residue at its C-terminus (referred to as D77 ubiquitin, which cannot be thioesterified to Ube2R2), analysis of activities of wild-type Ube2R2 and mutants, D143K, D143R, D143A, and D91K, with wild-type ubiquitin and mutant ubiquitins, R54D, R54A, I44A, I44D, and D58R. The mutations reduce the activity, the combination of D143K enzyme with D58R ubiquitin is inactive, the mutation of Arg54 to an Asp residue in acceptor ubiquitin leads to a 52fold reduction in Ube2R2 activity compared with wild-type ubiquitin results. The Ube2R1/2 acidic loop participates in Lys48-specific polyubiquitin chain formation by binding to Skp1-cullin-Fbox (SCF), kinetics [Hill 2016]
Substrates and products in Homo sapiens: the Ube2R1/2 acidic loop participates in Lys48-specific polyubiquitin chain formation by binding to Skp1-cullin-Fbox (SCF), kinetics [Hill 2016]; S-ubiquitinyl-[E1 ubiquitin-activating enzyme]-L-cysteine + [E2 ubiquitin-conjugating enzyme]-L-cysteine -> [E1 ubiquitin-activating enzyme]-L-cysteine + S-ubiquitinyl-[E2 ubiquitin-conjugating enzyme]-L-cysteine (acceptor ubiquitin residue Arg54 participated in Ube2R1-catalyzed Lys 48 polyubiquitin chain formation. Significance of the Asp143 Ube2R1/2-Arg54 acceptor ubiquitin ion pair) [Hill 2016]; S-ubiquitinyl-[E1 ubiquitin-activating enzyme]-L-cysteine + [E2 ubiquitin-conjugating enzyme]-L-cysteine -> [E1 ubiquitin-activating enzyme]-L-cysteine + S-ubiquitinyl-[E2 ubiquitin-conjugating enzyme]-L-cysteine (acceptor ubiquitin residue Arg54 participates in Ube2R1-catalyzed Lys48 polyubiquitin chain formation. Significance of the Asp143 Ube2R1/2-Arg54 acceptor ubiquitin ion pair) [Hill 2016]; determination of the E1 catalyzed E2-25K-Ub thioester conjugation reaction [Rout 2018]; [UBE2W]-S-ubiquitinyl-L-cysteine + [Josephin domain of ATXN3]-L-lysine -> [UBE2W]-L-cysteine + [Josephin domain of ATXN3]-N6-ubiquitinyl-L-lysine [Kanack 2020]; TRIM21 RING is monoubiquitinated by UBE2W at its N-terminus and. Ubiquitination can be inhibited by N-terminal acetylation [Kiss 2023]
Metals and ions in Homo sapiens: Mg2+ (required in the E2 loading reaction) [Schelpe 2016]
Activators (+) in Homo sapiens: 1,3-bis(2-chloroethyl)-1-nitrosourea (BCNU) and O6-benzylguanine facilitate the ubiquitination and degradation of O6-methylguanine-DNA methyltransferase (MGMT) in several types of cancer cells involving the enzyme ubiquitin-conjugating enzyme E2 B. BCNU enhances the interaction between MGMT and UBE2B [Hsu 2018]
Inhibitors (-) in Homo sapiens: 3-(2-hydroxyphenyl)pyridin-2(1H)-one [Hewitt 2016]; 5,6-dibenzo[c,e][1,2]thiazine-5,5(6H)-dione [Hewitt 2016]; 5-chloro-1,3-benzoxazole-2-thiol [Hewitt 2016]; 6-chloro-1,3-benzoxazole-2-thiol [Hewitt 2016]; ethyl 3-(2,2'-dihydroxy[1,1'-biphenyl]-4-yl)propanoate [Hewitt 2016]; allosteric inhibition of the SUMO E2 enzyme Ubc9. Identification of two distinct small molecule fragments that bind to Ubc9 at a site distal from its catalytic cysteine. These fragments and related compounds inhibit SUMO conjugation to the enzyme with IC50 values of 1.9-5.8 mM. Mechanistic and biophysical analyses, coupled with molecular dynamics simulations, point toward ligand-induced rigidification of Ubc9 as a mechanism of inhibition, overview [Hewitt 2016]; [1,1'-biphenyl]-2,2'-diol [Hewitt 2016]; [1,1'-biphenyl]-2-ol [Hewitt 2016]; [1,1'-biphenyl]-2-sulfonamide [Hewitt 2016]; CC0651 (a small-molecule inhibitor that selectively inhibits Ube2R1, the specialized E2 for SCF E3 ligases, which builds K48-linked polyUb chains on its targets for proteasomal degradation. In a co-crystal structure of Ube2R1, Ub, and CC0651, the inhibitor is sandwiched between the E2 and Ub) [Stewart 2016]; backside binding by accessory elements of the RING E3 Rad18 inhibits the intrinsic chain-forming activity of Ube2B; enzyme UBE2E1 performs autoubiquitylation, ubiquitylation results in inhibition of E2 activity; the backside-binding element of the E3 AO7 decreases the processivity of chain building by the E2 Ube2D2 [Stewart 2016]; 1-(1,3-benzothiazol-2-yl)methanamine (i.e. EM04, about 40% inhibition of FANCD2 ubiquination) [Morreale 2017]; 2-amino-5-phenylfuran-3-carbonitrile (i.e. EM11, about 25% inhibition of FANCD2 ubiquination) [Morreale 2017]; 3-methyl-3,4-dihydroquinazolin-2(1H)-one (i.e. EM09, about 15% inhibition of FANCD2 ubiquination) [Morreale 2017]; 4-phenyl-1,3-thiazol-2-amine (i.e. EM17, about 60% inhibition of FANCD2 ubiquination) [Morreale 2017]; 6-chloro-2,3,4,9-tetrahydro-1H-carbazole-1-carboxamide (i.e. EM02, almost complete inhibition of FANCD2 ubiquination) [Morreale 2017]; identification of an allosteric pocket on Ube2T through a fragment screening using biophysical methods. Several fragments binding to this site inhibit ubiquitin conjugation in vitro. One-dimensional 1H NMR spectroscopy, binding site identification through protein-observed NMR spectroscopy, and X-ray crystallography, overview. No inhibition by 5-(pyridin-2-yl)thiophene-2-carboxamide (EM29) [Morreale 2017]
Inhibitors (-) in Homo sapiens: identification of ubiquitin variants that bind tightly and specifically to Ube2k at a hydrophobic cleft that is distinct from the active site and ubiquitin binding sites. The variants are potent inhibitors of Ube2k and block both ubiquitin charging of the E2 enzyme and E3-catalyzed ubiquitin transfer [Middleton 2021]; generation of ubiquitin variants that inhibit the E2 enzyme. The variants inhibit ubiquitin chain building, and bind to UB2D2 with low micromolar affinity and high specificity. The binding site overlaps with E1 binding, and the variants can have an additional binding site that blocks a critical non-covalent ubiquitin-binding site on the E2 enzyme [McAlpine 2024]; 2alpha,6alpha-diacetoxy-4beta-hydroxy-11(13)-pseudoguaien-12,8alpha-olide (inhibitor directly binds to UbcH5c protein and inhibits cell viability and colony formation, induces apoptosis, and suppresses migration and invasion of pancreatic cancer cells in vitro. The compound inhibits UbcH5c-mediated IkappaBalpha degradation and NF-kappaB activation. The compound suppresses the tumor growth and metastasis in two orthotopic pancreatic tumor mouse models) [Qi 2022]; 5-([4-[(thiophen-2-yl)acetyl]piperazin-1-yl]methyl)pyrazolo[1,5-a]pyrimidin-7(4H)-one [Loh 2024]; 5-([4-[2-(thiophen-2-yl)ethyl]piperazin-1-yl]methyl)pyrazolo[1,5-a]pyrimidin-7(4H)-one [Loh 2024]; 5-benzylpyrazolo[1,5-a]pyrimidin-7(4H)-one [Loh 2024]; 5-[(piperidin-1-yl)methyl]pyrazolo[1,5-a]pyrimidin-7(4H)-one [Loh 2024]
IC50 in Homo sapiens: 1.9 mM for [1,1'-biphenyl]-2-ol (pH and temperature not specified in the publication) [Hewitt 2016]; 3 mM for ethyl 3-(2,2'-dihydroxy[1,1'-biphenyl]-4-yl)propanoate (pH and temperature not specified in the publication) [Hewitt 2016]; 3 mM for 6-chloro-1,3-benzoxazole-2-thiol (above, pH and temperature not specified in the publication) [Hewitt 2016]; 3 mM for 5,6-dibenzo[c,e][1,2]thiazine-5,5(6H)-dione (above, pH and temperature not specified in the publication) [Hewitt 2016]; 3.1 mM for [1,1'-biphenyl]-2-sulfonamide (pH and temperature not specified in the publication) [Hewitt 2016]; 5.8 mM for [1,1'-biphenyl]-2,2'-diol (pH and temperature not specified in the publication) [Hewitt 2016]; 20 mM for 3-(2-hydroxyphenyl)pyridin-2(1H)-one (above, pH and temperature not specified in the publication) [Hewitt 2016]; 0.2882 mM for 5-([4-[2-(thiophen-2-yl)ethyl]piperazin-1-yl]methyl)pyrazolo[1,5-a]pyrimidin-7(4H)-one (pH not specified in the publication, temperature not specified in the publication) [Loh 2024]; 0.3322 mM for 5-[(piperidin-1-yl)methyl]pyrazolo[1,5-a]pyrimidin-7(4H)-one (pH not specified in the publication, temperature not specified in the publication) [Loh 2024]; 0.4274 mM for 5-([4-[(thiophen-2-yl)acetyl]piperazin-1-yl]methyl)pyrazolo[1,5-a]pyrimidin-7(4H)-one (pH not specified in the publication, temperature not specified in the publication) [Loh 2024]; 0.6216 mM for 5-benzylpyrazolo[1,5-a]pyrimidin-7(4H)-one (pH not specified in the publication, temperature not specified in the publication) [Loh 2024]

References:
[Tokgoez 2006] Tokgoez, Z.; Bohnsack, R.N.; Haas, A.L. Pleiotropic effects of ATP*Mg2+ binding in the catalytic cycle of ubiquitin-activating enzyme (2006), J. Biol. Chem., 281, 14729-14737.
[Pelzer 2007] Pelzer, C.; Kassner, I.; Matentzoglu, K.; Singh, R.K.; Wollscheid, H.P.; Scheffner, M.; Schmidtke, G.; Groettrup, M. UBE1L2, a novel E1 enzyme specific for ubiquitin (2007), J. Biol. Chem., 282, 23010-23014.
[Zheng 2010] Zheng, M.; Liu, J.; Yang, Z.; Gu, X.; Li, F.; Lou, T.; Ji, C.; Mao, Y. Expression, purification and characterization of human ubiquitin-activating enzyme, UBE1 (2010), Mol. Biol. Rep., 37, 1413-1419.
[Plafker 2010] Plafker, K.S.; Nguyen, L.; Barneche, M.; Mirza, S.; Crawford, D.; Plafker, S.M. The ubiquitin-conjugating enzyme UbcM2 can regulate the stability and activity of the antioxidant transcription factor Nrf2 (2010), J. Biol. Chem., 285, 23064-23074.
[van Wijk 2010] van Wijk, S.J.; Timmers, H.T. The family of ubiquitin-conjugating enzymes (E2s):deciding between life and death of proteins (2010), FASEB J., 24, 981-93.
[David 2010] David, Y.; Ziv, T.; Admon, A.; Navon, A. The E2 ubiquitin-conjugating enzymes direct polyubiquitination to preferred lysines (2010), J. Biol. Chem., 285, 8595-8604.
[Scaglione 2013] Scaglione, K.M.; Basrur, V.; Ashraf, N.S.; Konen, J.R.; Elenitoba-Johnson, K.S.; Todi, S.V.; Paulson, H.L. The ubiquitin-conjugating enzyme (E2) Ube2w ubiquitinates the N terminus of substrates (2013), J. Biol. Chem., 288, 18784-18788.
[Tokgoez 2012] Tokgoez, Z.; Siepmann, T.J.; Streich, F.; Kumar, B.; Klein, J.M.; Haas, A.L. E1-E2 interactions in ubiquitin and Nedd8 ligation pathways (2012), J. Biol. Chem., 287, 311-321.
[Wee 2000] Wee, K.E.; Lai, Z.; Auger, K.R.; Ma, J.; Horiuchi, K.Y.; Dowling, R.L.; Dougherty, C.S.; Corman, J.I.; Wynn, R.; Copeland, R.A. Steady-state kinetic analysis of human ubiquitin-activating enzyme (E1) using a fluorescently labeled ubiquitin substrate (2000), J. Protein Chem., 19, 489-498.
[Tatham 2003] Tatham, M.; Kim, S.; Yu, B.; Jaffray, E.; Song, J.; Zheng, J.; Rodriguez, M.; Hay, R.; Chen, Y. Role of an N-terminal site of Ubc9 in SUMO-1, -2, and -3 binding and conjugation (2003), Biochemistry, 42, 9959-9969.
[Nguyen 2014] Nguyen, L.; Plafker, K.S.; Starnes, A.; Cook, M.; Klevit, R.E.; Plafker, S.M. The ubiquitin-conjugating enzyme, UbcM2, is restricted to monoubiquitylation by a two-fold mechanism that involves backside residues of E2 and Lys48 of ubiquitin (2014), Biochemistry, 53, 4004-4014.
[Aichem 2014] Aichem, A.; Catone, N.; Groettrup, M. Investigations into the auto-FAT10ylation of the bispecific E2 conjugating enzyme UBA6-specific E2 enzyme 1 (2014), FEBS J., 281, 1848-1859.
[Zulkifle 2013] Zulkifle, N. Systematic yeast two-hybrid analysis of human E2 ubiquitin-conjugating enzyme and deubiquitin (DUB) protein interactions (2013), Int. J. Biol. Chem., 7, 1-14.
[Yokota 2007] Yokota, K.; Shibata, H.; Kurihara, I.; Kobayashi, S.; Suda, N.; Murai-Takeda, A.; Saito, I.; Kitagawa, H.; Kato, S.; Saruta, T.; Itoh, H. Coactivation of the N-terminal transactivation of mineralocorticoid receptor by Ubc9 (2007), J. Biol. Chem., 282, 1998-2010.
[Park 2009] Park, Y.; Yoon, S.K.; Yoon, J.B. The HECT domain of TRIP12 ubiquitinates substrates of the ubiquitin fusion degradation pathway (2009), J. Biol. Chem., 284, 1540-1549.
[Wang 2015a] Wang, Y.; Kim, S.M.; Trnka, M.J.; Liu, Y.; Burlingame, A.L.; Correia, M.A. Human liver cytochrome P450 3A4 ubiquitination: molecular recognition by UBC7-gp78 autocrine motility factor receptor and UbcH5a-CHIP-Hsc70-Hsp40 E2-E3 ubiquitin ligase complexes (2015), J. Biol. Chem., 290, 3308-3332.
[Fiesel 2014] Fiesel, F.; Moussaud-Lamodiere, E.; Ando, M.; Springer, W. A specific subset of E2 ubiquitin-conjugating enzymes regulate Parkin activation and mitophagy differently (2014), J. Cell Sci., 127, 3488-3504.
[Wang 2015b] Wang, D.; Tian, Y.; Wei, D.; Jing, Y.; Niu, H.; Xie, K.; Song, Y. DNA Damage-induced foci of E2 ubiquitin-conjugating enzyme are detectable upon co-transfection with an interacting E3 ubiquitin ligase (2015), Biochem. Genet., 54, 147-157.
[Goodman 2015] Goodman, S.; Petrofes Chapa, R.; Zimmer, W. Spectrin's chimeric E2/E3 enzymatic activity (2015), Exp. Biol. Med., 240, 1039-1049.
[Chakrabarti 2017] Chakrabarti, K.S.; Li, J.; Das, R.; Byrd, R.A. Conformational dynamics and allostery in E2 E3 interactions drive ubiquitination gp78 and Ube2g2 (2017), Structure, 25, 794-805.
[Hewitt 2016] Hewitt, W.M.; Lountos, G.T.; Zlotkowski, K.; Dahlhauser, S.D.; Saunders, L.B.; Needle, D.; Tropea, J.E.; Zhan, C.; Wei, G.; Ma, B.; Nussinov, R.; Waugh, D.S.; Schneekloth, J.S. Insights into the allosteric inhibition of the SUMO E2 enzyme Ubc9 (2016), Angew. Chem. Int. Ed. Engl., 55, 5703-5707 .
[Tan 2019] Tan, J.M.E.; Cook, E.C.L.; van den Berg, M.; Scheij, S.; Zelcer, N.; Loregger, A. Differential use of E2 ubiquitin conjugating enzymes for regulated degradation of the rate-limiting enzymes HMGCR and SQLE in cholesterol biosynthesis (2019), Atherosclerosis, 281, 137-142 .
[Wang 2016] Wang, D.; Tian, Y.; Wei, D.; Jing, Y.; Niu, H.; Xie, K.; Song, Y. DNA damage-induced foci of E2 ubiquitin-conjugating enzyme are detectable upon co-transfection with an interacting E3 ubiquitin ligase (2016), Biochem. Genet., 54, 147-157 .
[Alpi 2016] Alpi, A.F.; Chaugule, V.; Walden, H. Mechanism and disease association of E2-conjugating enzymes lessons from UBE2T and UBE2L3 (2016), Biochem. J., 473, 3401-3419 .
[Hsu 2018] Hsu, S.H.; Chen, S.H.; Kuo, C.C.; Chang, J.Y. Ubiquitin-conjugating enzyme E2 B regulates the ubiquitination of O6-methylguanine-DNA methyltransferase and BCNU sensitivity in human nasopharyngeal carcinoma cells (2018), Biochem. Pharmacol., 158, 327-338 .
[Stewart 2016] Stewart, M.D.; Ritterhoff, T.; Klevit, R.E.; Brzovic, P.S. E2 enzymes more than just middle men (2016), Cell Res., 26, 423-440 .
[Mizushima 2019] Mizushima, N. The ubiquitin E2 enzyme UBE2QL1 mediates lysophagy (2019), EMBO Rep., 20, e49104 .
[Schelpe 2016] Schelpe, J.; Monte, D.; Dewitte, F.; Sixma, T.; Rucktooa, P. Structure of UBE2Z enzyme provides functional insight into specificity in the FAT10 protein conjugation machinery (2016), J. Biol. Chem., 291, 630-639 .
[Lei 2018] Lei, L.; Bandola-Simon, J.; Roche, P.A. Ubiquitin-conjugating enzyme E2 D1 (Ube2D1) mediates lysine-independent ubiquitination of the E3 ubiquitin ligase March-I (2018), J. Biol. Chem., 293, 3904-3912 .
[van de Weijer 2017] van de Weijer, M.L.; Schuren, A.B.C.; van den Boomen, D.J.H.; Mulder, A.; Claas, F.H.J.; Lehner, P.J.; Lebbink, R.J.; Wiertz, E.J.H.J. Multiple E2 ubiquitin-conjugating enzymes regulate human cytomegalovirus US2-mediated immunoreceptor downregulation (2017), J. Cell Sci., 130, 2883-2892 .
[Morreale 2017] Morreale, F.E.; Bortoluzzi, A.; Chaugule, V.K.; Arkinson, C.; Walden, H.; Ciulli, A. Allosteric targeting of the Fanconi anemia ubiquitin-conjugating enzyme Ube2T by fragment screening (2017), J. Med. Chem., 60, 4093-4098 .
[Hill 2016] Hill, S.; Harrison, J.S.; Lewis, S.M.; Kuhlman, B.; Kleiger, G. Mechanism of lysine 48 selectivity during polyubiquitin chain formation by the Ube2R1/2 ubiquitin-conjugating enzyme (2016), Mol. Cell. Biol., 36, 1720-1732 .
[Rout 2018] Rout, M.K.; Lee, B.L.; Lin, A.; Xiao, W.; Spyracopoulos, L. Active site gate dynamics modulate the catalytic activity of the ubiquitination enzyme E2-25K (2018), Sci. Rep., 8, 7002 .
[Yu 2016] Yu, H.; Xiang, P.; Pan, Q.; Huang, Y.; Xie, N.; Zhu, W. Ubiquitin-conjugating enzyme E2T is an independent prognostic factor and promotes gastric cancer progression (2016), Tumour Biol., 37, 11723-11732 .
[Middleton 2021] Middleton, A.J.; Teyra, J.; Zhu, J.; Sidhu, S.S.; Day, C.L. Identification of ubiquitin variants that inhibit the E2 ubiquitin conjugating enzyme, Ube2k (2021), ACS Chem. Biol., 16, 1745-1756.
[Wang 2024] Wang, X.; Zhu, Z. Role of Ubiquitin-conjugating enzyme E2 (UBE2) in two immune-mediated inflammatory skin diseases a mendelian randomization analysis (2024), Arch. Dermatol. Res., 316, 249.
[Kanack 2020] Kanack, A.; Vittal, V.; Haver, H.; Keppel, T.; Gundry, R.L.; Klevit, R.E.; Scaglione, K.M. UbcH5 interacts with substrates to participate in lysine selection with the E3 ubiquitin ligase CHIP (2020), Biochemistry, 59, 2078-2088.
[Xiang 2022] Xiang, C.; Yan, H.C. Ubiquitin conjugating enzyme E2°C (UBE2C) may play a dual role involved in the progression of thyroid carcinoma (2022), Cell Death Discov., 8, 130.
[McAlpine 2024] McAlpine, J.M.R.B.; Zhu, J.; Pudjihartono, N.; Teyra, J.; Currie, M.J.; Tillett, Z.D.; Dobson, R.C.J.; Sidhu, S.S.; Day, C.L.; Middleton, A.J. Structural and biophysical characterisation of ubiquitin variants that inhibit the ubiquitin conjugating enzyme Ube2d2 (2024), FEBS J., 291, 5305-5321.
[Jin 2024] Jin, B.; Li, B.; Qu, J.; Sun, Y.; Wang, M.; Yang, C.; Fan, Y.; Wang, Y.; Xu, P.; Sun, H.; Jiang, B.; Zhao, B. Recruitment of ubiquitin E2 enzymes is determined jointly by the U-box domains and substrates of E3 ligases (2024), FEBS Lett., 598, 702-715.
[Xu 2025] Xu, L.; Wang, B.; Gang, Z.; Han, Z.; Wang, A.; Liu, Q.; Liu, H.; Wei, S.; Lin, Z.; Xie, C.; Hu, L. Ubiquitin-conjugating enzyme E2S decreases the sensitivity of glioblastoma cells to temozolomide by upregulating PGAM1 via the interaction with OTUB2 (2025), Int. J. Biol. Macromol., 302, 140583.
[Critchley 2023] Critchley, W.R.; Smith, G.A.; Zachary, I.C.; Harrison, M.A.; Ponnambalam, S. The E2 ubiquitin-conjugating enzymes UBE2D1 and UBE2D2 regulate VEGFR2 dynamics and endothelial function (2023), J. Cell Sci., 136, jcs260657.
[Wang 2021] Wang, P.; Li, Y.; Ma, Y.; Zhang, X.; Li, Z.; Yu, W.; Zhu, M.; Wang, J.; Xu, Y.; Xu, A. Comprehensive investigation into the role of ubiquitin-conjugating enzyme E2S in melanoma development (2021), J. Invest. Dermatol., 141, 374-384.
[Qi 2022] Qi, S.; Guan, X.; Zhang, J.; Yu, D.; Yu, X.; Li, Q.; Yin, W.; Cheng, X.D.; Zhang, W.; Qin, J.J. Targeting E2 ubiquitin-conjugating enzyme UbcH5c by small molecule inhibitor suppresses pancreatic cancer growth and metastasis (2022), Mol. Cancer, 21, 70.
[Kiss 2023] Kiss, L.; Rhinesmith, T.; Luptak, J.; Dickson, C.F.; Weidenhausen, J.; Smyly, S.; Yang, J.C.; Maslen, S.L.; Sinning, I.; Neuhaus, D.; Clift, D.; James, L.C. Trim-Away ubiquitinates and degrades lysine-less and N-terminally acetylated substrates (2023), Nat. Commun., 14, 2160.
[Rodriguez Tirado 2024] Rodriguez Tirado, C.; Wang, C.; Li, X.; Deng, S.; Gonzalez, J.; Johnson, N.A.; Xu, Y.; Metang, L.A.; Sundar Rajan, M.; Yang, Y.; Yin, Y.; Hofstad, M.; Raj, G.V.; Zhang, S.; Lemoff, A.; He, W.; Fan, J.; Wang, Y.; Wang, T.; Mu, P. UBE2J1 is the E2 ubiquitin-conjugating enzyme regulating androgen receptor degradation and antiandrogen resistance (2024), Oncogene, 43, 265-280.
[Zheng 2020] Zheng, Y.W.; Gao, P.F.; Ma, M.Z.; Chen, Y.; Li, C.Y. Role of ubiquitin-conjugating enzyme E2T in the carcinogenesis and progression of pancreatic cancer (2020), Oncol. Lett., 20, 1462-1468.
[Loh 2024] Loh, Y.Y.; Anantharajan, J.; Huang, Q.; Xu, W.; Fulwood, J.; Ng, H.Q.; Ng, E.Y.; Gea, C.Y.; Choong, M.L.; Tan, Q.W.; Koh, X.; Lim, W.H.; Nacro, K.; Cherian, J.; Baburajendran, N.; Ke, Z.; Kang, C. Identification of small-molecule binding sites of a ubiquitin-conjugating enzyme-UBE2T through fragment-based screening (2024), Protein Sci., 33, e4904.